Pathway figure: miRNAs involved in angiogenic process
Paper: MicroRNAs: Promising New Antiangiogenic Targets in Cancer. Sandra Gallach, et al. Biomed Res Int. 2014;2014:878450. PMC4150436, Figure 2
Text mining of the figure suggests these Homo sapiens genes: HGS, SUFU, VEGFA, CD47, PIK3R2, PTEN, CUL2, MTOR

Caption: miRNAs involved in angiogenic process. Angiogenesis regulation conducted by different miRNAs is based on a complex network and is summarized in this figure. Red boxes indicate proangiogenic miRNA, green boxes indicate antiangiogenic miRNAs, and dashed circles indicate genes involved in molecular pathway taking place in both tumour and endothelial cells. Grey lines represent inhibitory processes while the blue lines with arrows represent activation processes and the dashed black line represents the ubiquitin-mediated degradation HGS (hepatocyte growth factor-regulated tyrosine kinase substrate), SUFU (suppressor of fused), FUS-1 (FUS RNA binding protein), PIK3C2α (phosphoinositide-3-kinase class 2α), THBS1 (thrombospondin-1), HIF-1α (hypoxia-inducible factor 1 alpha), HIF-1β (hypoxia-inducible factor-1 beta), VEGF (vascular endothelial growth factor), bFGF (basic fibroblast growth factor), Spred-1 (sprouty-related, EVH1 domain containing 1), PIK3R2 (phosphoinositide-3-kinase, regulatory subunit 2), SCF (stem cell factor), c-KIT (tyrosine-protein kinase kit), VEGFR-2 (vascular endothelial growth factor receptor 2), ERK (extracellular signal-regulated kinase), AKT (v-akt murine thymoma viral oncogene homolog 1), PTEN (phosphatase and tensin homolog), Ets-1 (avian erythroblastosis virus E26 (v-ets) oncogene homolog-1), fibroblast growth factor receptor-1 (FGFR-1), GAX (growth arrest homeobox) and HOXA5 (homeobox A5), RAS (v-ki-ras2 kirsten rat sarcoma viral oncogene homolog), RAF-1 (v-raf-1 murine leukemia viral oncogene homolog 1), Cul2 (Cullin 2), mTOR (mechanistic target of rapamycin serine/threonine kinase), and Src (v-src avian sarcoma (Schmidt-Ruppin A-2) viral oncogene homolog).
